# Aspartate ammonia-lyase (aspA, b4139, UniProt P0AC38); also called Aspartase

Organism: Escherichia coli K-12 MG1655
EC: 4.3.1.1
General function: Involved in aspartate ammonia-lyase activity
Specific function: L-aspartate = fumarate + NH(3)

## Reactions
L-Aspartic acid => Fumaric acid + Ammonium (PMID 21988831)
L-Aspartic acid => Fumaric acid + Ammonia (PMID 22102590)

## Metabolites
Ammonia; Ammonium; Fumaric acid; Hydrogen ion; L-Aspartic acid

## Gene Ontology
Function: ammonia-lyase activity; aspartate ammonia-lyase activity; carbon-nitrogen lyase activity; catalytic activity; lyase activity
Process: acetyl-CoA catabolic process; acetyl-CoA metabolic process; aspartate family amino acid metabolic process; aspartate metabolic process; cellular amino acid and derivative metabolic process; cellular amino acid metabolic process; cellular metabolic process; coenzyme metabolic process; cofactor metabolic process; metabolic process; tricarboxylic acid cycle

## References
PMID 9278503, PMID 7610040, PMID 16738553, PMID 9230046, PMID 8119980, PMID 9230045, PMID 2987841, PMID 3541901